Relations between molecules in a Homo sapiens pathway from HumanCyc.
The pairs below are inferred automatically from reactions and complexes. Any citations are for those, not for the pair itself.

ammonium is consumed under control of GLUL [PMID 8551033, 9359847, 16267323, 18005987].
L-glutamate(1-) is consumed under control of GLUL [PMID 8551033, 9359847, 16267323, 18005987, 19895308].
Each of ammonium, L-glutamate(1-) is used to produce L-glutamine zwitterion [PMID 16267323, 18005987].
GLUL controls production of L-glutamine zwitterion [PMID 8551033, 9359847, 16267323, 18005987].
ammonium reacts with L-glutamate(1-) [PMID 16267323, 18005987].

Genes (1): GLUL
Small molecules (3): L-glutamate(1-); L-glutamine zwitterion; ammonium

Pathway: glutamine biosynthesis